MNXR205526: reaction in the MetaNetX namespace

Reaction: acetyl-CoA + (4E,7E,10E)-hexadeca-4,7,10-trienoyl-CoA = 3-oxo-6Z,9Z,12Z-octadecatrienoyl-CoA + 4 H(+) + CoA
Mass and charge balanced.
Compounds:
- acetyl-CoA (MNXM1104266; chebi:57288), C23H34N7O17P3S, charge -4, SMILES CC(=O)SCCNC(=O)CCNC(=O)[C@H](O)C(C)(C)COP(=O)([O-])OP(=O)([O-])OC[C@H]1O[C@@H](N2C=NC3=C2N=CN=C3N)[C@H](O)[C@@H]1OP(=O)([O-])[O-]
- (4E,7E,10E)-hexadeca-4,7,10-trienoyl-CoA (MNXM1554377; hmdb:HMDB0301280), C37H60N7O17P3S, charge 0, SMILES CCCCCC=CCC=CCC=CCCC(=O)SCCNC(=O)CCNC(=O)C(O)C(C)(C)COP(=O)(O)OP(=O)(O)OCC1OC(N2C=NC3=C(N)N=CN=C32)C(O)C1OP(=O)(O)O
- 3-oxo-6Z,9Z,12Z-octadecatrienoyl-CoA (MNXM1560322; vmhM:CE2439), C39H58N7O18P3S, charge -4, SMILES CCCCCC=CCC=CCC=CCCC(=O)CC(=O)SCCN=C([O-])CCN=C([O-])C(O)C(C)(C)COP(=O)(O)OP(=O)(O)OCC1OC(N2C=NC3=C(N)N=CN=C32)C(O)C1OP(=O)([O-])[O-]
- H(+) (MNXM1; mnx:PROTON), H, charge 1, SMILES [H+]
- CoA (MNXM727276; chebi:57287), C21H32N7O16P3S, charge -4, SMILES CC(C)(COP(=O)([O-])OP(=O)([O-])OC[C@H]1O[C@@H](N2C=NC3=C2N=CN=C3N)[C@H](O)[C@@H]1OP(=O)([O-])[O-])[C@@H](O)C(=O)NCCC(=O)NCCS

The same reaction in each source database:
- VMH HMR_3455: Acetyl-CoA + 4Z,7Z,10Z-hexadecatrienoyl-CoA => Coenzyme A + 3-oxo-6Z,9Z,12Z-octadecatrienoyl-CoA
- VMH RE2989X: Coenzyme A + 3-oxo-6Z,9Z,12Z-octadecatrienoyl-CoA => Acetyl-CoA + 4Z,7Z,10Z-hexadecatrienoyl-CoA
